Pathway: D-glycero-D-manno-heptose 7-phosphate biosynthesis
Organism: Shewanella loihica (strain ATCC BAA-1088 / PV-4)

Class: Carbohydrate biosynthesis

Sub-pathway: D-glycero-alpha-D-manno-heptose 7-phosphate and D-glycero-beta-D-manno-heptose 7-phosphate from sedoheptulose 7-phosphate
Step 1 of 1: Phosphoheptose isomerase, gene gmhA (Shew_0225), UniProt A3Q9E9, EC 5.3.1.28
  2 D-sedoheptulose 7-phosphate = D-glycero-alpha-D-manno-heptose 7-phosphate + D-glycero-beta-D-manno-heptose 7-phosphate [RHEA:27489]
  Cofactors: Zn(2+)
  Location: Cytoplasm
  Evidence for the pathway: by sequence model
